Automatic matches of the figure's words to Mus musculus gene names (unchecked): oh, Galc, B4galt5, C9, ac

Caption: Chemical structure of Gb3. Orange carbon chain: fatty acid. Purple carbon chain: sphingosine. Blue monosaccharide residue: glucose. Green monosaccharide residues: galactose. Black curved arrows represent a specific enzyme in the Gb3 synthesis pathway. The name of the enzyme and the link produced by the enzyme are shown above and below, respectively, in black. Red arrowheads represent a specific enzyme in the Gb3 degradation pathway. The name of the enzyme is shown below in red. Red blunt arrow represents the enzyme which is inhibited by different drugs (above in red) and indicates the changes in the fatty acid and sphingosine that can lead to the diversity of Gb3 isoforms and analogs, respectively. #: Enzyme induced by INFα. *: Enzyme induced by TNFα. GCS, glucosylceramide synthase; β4Gal-T5, β-1,4 galactosyltransferase 5; AC, acid ceramidase; α-Gal, α-galactosidase A; GALC, GalCer-β-galactosidase; GlcCer’ase, GlcCer-β-glucosidase.
Paper: Role of Globotriaosylceramide in Physiology and Pathology. Ana Beatriz Celi, et al. Front Mol Biosci. 2022;9:813637. PMC8967256, F1
Pathway figure: Globotriaosylceramide in Physiology and Pathology
